Reaction: reduced [NADPH--hemoprotein reductase] (MNXM1090405) + (6aS,11aS)-2-dimethylallyl-3,6a,9-trihydroxypterocarpan (MNXM1510) + O2 (MNXM735438) = oxidized [NADPH--hemoprotein reductase] (MNXM1090406) + glyceollin III (MNXM737545) + 2 H2O (WATER)
Not balanced or not checked.

The same reaction in each source database:
- Rhea: (6aS,11aS)-2-dimethylallyl-3,6a,9-trihydroxypterocarpan + reduced [NADPH--hemoprotein reductase] + O2 = glyceollin III + oxidized [NADPH--hemoprotein reductase] + 2 H2O + H(+)

Names: glyceollin synthase
EC numbers: 1.14.14.135 (glyceollin synthase)
Source identifiers: Rhea 26051
MetaNetX MNXR166452
